A proposed model of our study is shown
Mesenchymal Stem Cells Correct Inappropriate Epithelial–mesenchyme Relation in Pulmonary Fibrosis Using Stanniocalcin-1. Manabu Ono, et al. Mol Ther. 2015 Mar;23(3):549-560. PMC4351453, F8

A proposed model of our study is shown. Normalization of the inappropriate relation between epithelium and mesenchyme is achieved by Stanniocalcin-1 (STC1) secretion from mesenchymal stem cells (MSCs) stimulated by TGF-β1 in the microenvironment of pulmonary fibrosis. ER stress and oxidative stress generated by various types of stress led to excessive TGF-β1 synthesis in AECs. TGF-β1 promoted the secretion of large amounts of STC1 by MSCs via PI3/AKT/mTOR pathway. STC1 derived from MSCs reduced oxidative stress, ER stress and TGF-β1 synthesis in AECs under the function of UCP2, which shifts mitochondrial respiration into aerobic glycolysis. This is one of the negative feedback pathways for the protection against fibrosis in cooperation with AECs and MSCs.

Text mining of the figure suggests these Homo sapiens genes: UCP2, STC1, MTOR
Text mining of the figure suggests these Mus musculus genes: Ucp2, Stc1, Mtor
